Reaction: farnesal reductase
KEGG reaction R09848

Equation:
2-trans,6-trans-Farnesal <=> (2E,6E)-Farnesol

Compounds:
(2E,6E)-Farnesol (C01126, C15H26O)
2-trans,6-trans-Farnesal (C03461, C15H24O)

Substrate-product pairs:
(2E,6E)-Farnesol / 2-trans,6-trans-Farnesal (RC00649)

Comment:
unclear reaction
